spore germination protein KB
KEGG ortholog K06296
Symbol: gerKB

Functional classification:
KEGG Orthology (KO) > Brite Hierarchies > Protein families: signaling and cellular processes > Transporters
Transporters > Other transporters > Electrochemical potential-driven transporters

Genes in model organisms:
Bacillus subtilis subsp. subtilis 168: gerKB

Cross-references:
TC: 2.A.3.9.3

References:
Setlow P. Spore germination. Curr Opin Microbiol 6:550-6 (2003) PMID:14662349
Hinc K et al. Expression of genes coding for GerA and GerK spore germination receptors is dependent on the protein phosphatase PrpE. J Bacteriol 188:4373-83 (2006) PMID:16740944
